# compound G1 [PMID: 36689364]
Type: synthetic organic

Targets:
- epoxide hydrolase 2 [EPHX2] (inhibitor, inhibition; pIC50 10.3; human; PMID 36689364)
- epoxide hydrolase 2 [Ephx2] (inhibitor, inhibition; pIC50 9.9; mouse; PMID 36689364)